TCA cycle
Mus musculus, MitoCarta3.0 (Rath et al. 2021, PMID:33174596)

Parent terms: is a Carbohydrate metabolism

Members (20):
- Aco2 (aconitase 2, mitochondrial): (matrix)
- Cs (citrate synthase): (matrix)
- Dld (dihydrolipoamide dehydrogenase): (matrix)
- Dlst (dihydrolipoamide S-succinyltransferase): (matrix)
- Fh1 (fumarate hydratase 1): (matrix)
- Idh2 (isocitrate dehydrogenase 2 (NADP+), mitochondrial): (matrix)
- Idh3a (isocitrate dehydrogenase 3 (NAD+) alpha): (matrix)
- Idh3b (isocitrate dehydrogenase 3 (NAD+) beta): (matrix)
- Idh3g (isocitrate dehydrogenase 3 (NAD+), gamma): (matrix)
- Kdg4 (alpha-ketoglutarate dehydrogenase subunit 4): (matrix)
- Mdh2 (malate dehydrogenase 2, NAD (mitochondrial)): (matrix)
- Ogdh (oxoglutarate (alpha-ketoglutarate) dehydrogenase (lipoamide)): (matrix)
- Ogdhl (oxoglutarate dehydrogenase-like): (matrix)
- Sdha (succinate dehydrogenase complex, subunit A, flavoprotein (Fp)): (inner membrane)
- Sdhb (succinate dehydrogenase complex, subunit B, iron sulfur (Ip)): (inner membrane)
- Sdhc (succinate dehydrogenase complex, subunit C, integral membrane protein): (inner membrane)
- Sdhd (succinate dehydrogenase complex, subunit D, integral membrane protein): (inner membrane)
- Sucla2 (succinate-Coenzyme A ligase, ADP-forming, beta subunit): (matrix)
- Suclg1 (succinate-CoA ligase, GDP-forming, alpha subunit): (matrix)
- Suclg2 (succinate-Coenzyme A ligase, GDP-forming, beta subunit): (matrix)
